3-deoxy-manno-octulosonate cytidylyltransferase (gene KDSB, UniProt Q8A9S0, HMDBP13844); also called CMP-2-keto-3-deoxyoctulosonic acid synthase, CKS, CMP-KDO synthase

Organism: Bacteroides thetaiotaomicron VPI-5482
EC: 2.7.7.38
Specific function: Activates KDO (a required 8-carbon sugar) for incorporation into bacterial lipopolysaccharide in Gram-negative bacteria.
Domains: CTP_transf_3 (PF02348)

Associated metabolites
Lipopolysaccharide

Pathways
CMP-3-deoxy-D-manno-octulosonate biosynthesis; Lipopolysaccharide biosynthesis (map00540)

Gene Ontology
Biological process: CMP-keto-3-deoxy-D-manno-octulosonic acid biosynthetic process; lipopolysaccharide biosynthetic process
Cellular component: cytosol
Molecular function: 3-deoxy-manno-octulosonate cytidylyltransferase activity

References
PMID 12663928